MNXR117368: reaction in the MetaNetX namespace

Reaction: (9Z,12Z,15Z)-octadecatrienoate (MNXM1108303) + a reduced flavin (MNXM728238) + O2 (MNXM735438) = an oxidized flavin (MNXM729100) + 15(16)-EpODE (MNXM9702) + H2O (WATER)
Not balanced or not checked.
Compounds:
- (9Z,12Z,15Z)-octadecatrienoate (MNXM1108303; chebi:32387), C18H29O2, charge -1, SMILES CC/C=C\C/C=C\C/C=C\CCCCCCCC(=O)[O-]
- a reduced flavin (MNXM728238; chebi:62787), C12H11N4O2*, charge 0, SMILES [*]N1C2=CC(C)=C(C)C=C2NC2=C1NC(=O)NC2=O
- O2 (MNXM735438; chebi:15379), O2, charge 0, SMILES O=O
- an oxidized flavin (MNXM729100; chebi:60531), C12H8N4O2*, charge -1, SMILES [*]N1C2=CC(C)=C(C)C=C2N=C2C(=O)[N-]C(=O)N=C21
- 15(16)-EpODE (MNXM9702; chebi:88460), C18H30O3, charge 0, SMILES CCC1OC1C/C=C\C/C=C\CCCCCCCC(=O)O
- H2O (WATER; mnx:WATER), H2O, charge 0, SMILES [H]O[H]
EC numbers: 1.14.14.M33

The same reaction in each source database:
- MetaCyc RXN-12139: alpha-linolenate + a reduced [NADPH-hemoprotein reductase] + dioxygen => (9Z,12Z)-15,16-epoxyoctadeca-9,12-dienoate + an oxidized [NADPH-hemoprotein reductase] + H2O
